Automatic matches of the figure's words to Homo sapiens gene names (unchecked): APC, CTNNB1, TNKS2
Automatic matches of the figure's words to Mus musculus gene names (unchecked): Apc, Ctnnb1, Tnks2

Caption: Destruction of the β-catenin (β-Cat) destructor Axin. (A) β-catenin is phosphorylated by the Axin complex containing GSK3, CKIα and APC. Phosphorylated β-catenin is recognized by β-Trcp, an ubiquitin ligase, and degraded by the ubiquitination/proteasome pathway. (B) Wnt stimulation inhibits β-catenin phosphorylation/destruction, leading to increased β-catenin protein (which then enters the nucleus to activate transcription). (C) TNKS binds to and promotes the destruction of Axin, likely through Axin PARsylation. As such, β-catenin stabilization occurs. (D) XAV939 and IWR-1 bind to and inhibit TNKS, and therefore stabilize Axin and enhance β-catenin destruction. IWR-1 may also bind to and stabilize Axin.
Paper: Destruction of a Destructor: A New Avenue for Cancer Therapeutics Targeting the Wnt Pathway. Chunming Liu, et al. J Mol Cell Biol. 2010 Apr;2(2):70-73. PMC2861491, F1
Pathway figure: Destruction of the Beta-catenin (Beta-Cat) destructor Axin
